Organism: Pseudomonas aeruginosa PAO1
Source: PAMDB

Proteins:
urease accessory protein (ureD, PA4864); urease accessory protein UreG (ureG, PA4893); urease alpha subunit (ureC, PA4868); urease accessory protein UreF (ureF, PA4892); urease beta subunit (ureB, PA4867); urease gamma subunit (ureA, PA4865); urease accessory protein UreE (ureE, PA4891)

Metabolites:
Water; Hydrogen ion; Ammonium; Carbon dioxide; Urea

Pathway: urea degradation II (PWY-5704)